Wnk1 (MGI:MGI:2442092)
GO-CAM causal activity model. Organism: Mus musculus.

Annotated activities:
- Wnk1 acts causally upstream of or within positive regulation of systemic arterial blood pressure [PMID 14610273]
- Wnk1 acts causally upstream of or within negative regulation of pancreatic juice secretion [PMID 21317537]
- Wnk1 acts causally upstream of or within protein phosphorylation [PMID 15350218]
- Wnk1 has protein binding; input Syt3 [PMID 15350218]
- Wnk1 has protein binding; input Syt2 [PMID 15350218]
- Wnk1 has protein binding; input Syt9 [PMID 15350218]
- Wnk1 has protein binding; input Syt1 [PMID 15350218]
- Wnk1 has protein kinase activity [PMID 15350218]